Reaction: ATP + D-Gulose <-> ADP + D-Gulose 6-phosphate (SABIO-RK)

Rattus norvegicus: hexokinase (EC 2.7.1.1), Hk3 (P27926), Hk2 (P27881). Source: Substrate specificity of hexokinases (PMID 13758791).
  ATP + D-Gulose => ADP + D-Gulose 6-phosphate; tissue liver; rate law Michaelis-Menten; pH 7.4, 30 °C; concentration(ATP) 0.002 M, Km(D-Gulose) 0.01 M